mRNA cleavage factor complex CFI
Organism: Saccharomyces cerevisiae S288C
Complex Portal accession: CPX-1896
Also called: CF I

Required for the posttranscriptional maturation of mRNA 3' ends. CFI binds signal sequences at the 3' end of yeast mRNA. and is required for correct positioning of a larger protein complex, CFI and CFII recognize the processing signals of the RNA and perform the endonucleolytic cleavage, whereas CFI, polyadenylation factor I (PFI), and the single-polypeptide PAP1 are required for the polyadenylation step. CFIA (CPX-1895) forms a stable sub-complex.

Properties: RNA14 and RNA15 form a stable dimer of heterodimers

Gene Ontology: mRNA cleavage factor complex (GO:0005849); mRNA binding (GO:0003729)

Components:
- RNA14 (mRNA 3'-end-processing protein RNA14, UniProt P25298), 2 copies
- RNA15 (mRNA 3'-end-processing protein RNA15, UniProt P25299), 2 copies
- PCF11 (Protein PCF11, UniProt P39081), 1 copy
- CLP1 (mRNA cleavage and polyadenylation factor CLP1, UniProt Q08685), 1 copy
- HRP1 (Nuclear polyadenylated RNA-binding protein 4, UniProt Q99383)

Evidence: biological system reconstruction evidence based on inference from background scientific knowledge used in manual assertion (ECO:0005547)
References: PMID 11344258